MNXR205588: reaction in the MetaNetX namespace

Reaction: NADH + acetyl-CoA + diphosphate + 5'-Carboxy-alpha-chromanol + AMP + H2O2 = 7'-Carboxy-alpha-chromanol + ATP + CoA + O2 + NAD(+)
Not balanced or not checked.
Compounds:
- NADH (MNXM10; chebi:57945), C21H27N7O14P2, charge -2, SMILES NC(=O)C1=CN([C@@H]2O[C@H](COP(=O)([O-])OP(=O)([O-])OC[C@H]3O[C@@H](N4C=NC5=C4N=CN=C5N)[C@H](O)[C@@H]3O)[C@@H](O)[C@H]2O)C=CC1
- acetyl-CoA (MNXM1104266; chebi:57288), C23H34N7O17P3S, charge -4, SMILES CC(=O)SCCNC(=O)CCNC(=O)[C@H](O)C(C)(C)COP(=O)([O-])OP(=O)([O-])OC[C@H]1O[C@@H](N2C=NC3=C2N=CN=C3N)[C@H](O)[C@@H]1OP(=O)([O-])[O-]
- diphosphate (MNXM11; chebi:33019), HO7P2, charge -3, SMILES [H]OP(=O)([O-])OP(=O)([O-])[O-]
- 5'-Carboxy-alpha-chromanol (MNXM37803; chebi:172549), C19H28O4, charge 0, SMILES CC1=C(C)C2=C(CC[C@@](C)(CCCC(C)C(=O)O)O2)C(C)=C1O
- AMP (MNXM728294; chebi:456215), C10H12N5O7P, charge -2, SMILES NC1=NC=NC2=C1N=CN2[C@@H]1O[C@H](COP(=O)([O-])[O-])[C@@H](O)[C@H]1O
- H2O2 (MNXM732620; chebi:16240), H2O2, charge 0, SMILES [H]OO[H]
- 7'-Carboxy-alpha-chromanol (MNXM39011; chebi:175455), C21H32O4, charge 0, SMILES CC1=C(C)C2=C(CC[C@@](C)(CCCC(C)CCC(=O)O)O2)C(C)=C1O
- ATP (MNXM3; chebi:30616), C10H12N5O13P3, charge -4, SMILES NC1=NC=NC2=C1N=CN2[C@@H]1O[C@H](COP(=O)([O-])OP(=O)([O-])OP(=O)([O-])[O-])[C@@H](O)[C@H]1O
- CoA (MNXM727276; chebi:57287), C21H32N7O16P3S, charge -4, SMILES CC(C)(COP(=O)([O-])OP(=O)([O-])OC[C@H]1O[C@@H](N2C=NC3=C2N=CN=C3N)[C@H](O)[C@@H]1OP(=O)([O-])[O-])[C@@H](O)C(=O)NCCC(=O)NCCS
- O2 (MNXM735438; chebi:15379), O2, charge 0, SMILES O=O
- NAD(+) (MNXM8; chebi:57540), C21H26N7O14P2, charge -1, SMILES NC(=O)C1=CC=C[N+]([C@@H]2O[C@H](COP(=O)([O-])OP(=O)([O-])OC[C@H]3O[C@@H](N4C=NC5=C4N=CN=C5N)[C@H](O)[C@@H]3O)[C@@H](O)[C@H]2O)=C1

The same reaction in each source database:
- VMH HMR_6488: Water + O2 + h + Nicotinamide adenine dinucleotide + Coenzyme A + ATP + 7-Carboxy-alpha-chromanol => Nicotinamide adenine dinucleotide - reduced + Acetyl-CoA + AMP + Diphosphate + Hydrogen peroxide + 5-Carboxy-Alpha-Chromanol + hydroxide ion
